EC 2.1.1.273: benzoate O-methyltransferase

Class: Transferases (EC 2.-.-.-) > Transferring one-carbon groups (EC 2.1.-.-) > Methyltransferases (EC 2.1.1.-)
Reaction catalysed:
- benzoate + S-adenosyl-L-methionine = methyl benzoate + S-adenosyl-L-homocysteine
Rhea reactions: benzoate + S-adenosyl-L-methionine = methyl benzoate + S-adenosyl-L-homocysteine (RHEA:36099)
Comments:
- While the enzyme from the plant Zea mays is specific for benzoate, the enzymes from Arabidopsis species and Clarkia breweri also catalyze the reaction of EC 2.1.1.274.
- In snapdragon (Antirrhinum majus) two isoforms are found, one specific for benzoate and one that is also active toward salicylate.
- The volatile product is an important scent compound in some flowering species.
Cofactors recorded on its proteins: Mg(2+) (2)
Pathways recorded on its proteins:
- Aromatic compound metabolism (3)

Swiss-Prot proteins (7 in 4 organisms):
- Antirrhinum majus (Garden snapdragon): BAMT (Q9FYZ9)
- Arabidopsis thaliana (Mouse-ear cress): BSMT1 (Q6XMI3)
- Petunia hybrida (Petunia): BSMT1 (Q84UB5), BSMT2 (Q84UB4), BSMT3 (A4ZDG8)
- Zea mays (Maize): AAMT3 (D9J100), OMT8 (D9J101)
